Anabaenopeptilide 90A (cpd11332) in ModelSEED biochemistry

formula C46H64N8O14, charge 0, mass 952.0; SMILES CCC(C)C1NC(=O)C(Cc2ccc(OC)cc2)N(C)C(=O)C(C(C)O)N2C(=O)C(CCC2O)NC(=O)C(CCc2ccc(O)cc2)NC(=O)C(NC(=O)C(CCC(N)=O)NC=O)C(C)OC1=O; InChIKey OWICVIMBSMKDHR-UHFFFAOYSA-N

KEGG C15691; MetaCyc CPD-10369

Formed in:
- H2O [inside] + ATP [inside] + Anabaenopeptilide 90A [outside] => ADP [inside] + Phosphate [inside] + H+ [inside] + Anabaenopeptilide 90A [inside] (rxn18592, EC 3.6.3.23)